Gja1: innate immunity interactions
Curated in InnateDB. Organism: Mus musculus.

- Gja1 interacts with Hdac1 (physical association; Gja1 dna). chromatin immunoprecipitation assays, stem cell, blastocyst, PMID 16940178
- Hdac2 interacts with Gja1 (physical association; Gja1 dna). chromatin immunoprecipitation assays, stem cell, blastocyst, PMID 16940178